Organism: Lysinibacillus sphaericus (Bacillus sphaericus)

Sub-pathway: D-glyceraldehyde 3-phosphate and glycerone phosphate from D-glucose
Step 3 of 4: ATP-dependent 6-phosphofructokinase, gene pfkA, UniProt Q93LR4, EC 2.7.1.11
  beta-D-fructose 6-phosphate + ATP = beta-D-fructose 1,6-bisphosphate + ADP + H(+) [RHEA:16109]
  Cofactors: Mg(2+)
  Regulation: Allosterically activated by ADP and other diphosphonucleosides, and allosterically inhibited by phosphoenolpyruvate.
  Location: Cytoplasm
  Function: Catalyzes the phosphorylation of D-fructose 6-phosphate to fructose 1,6-bisphosphate by ATP, the first committing step of glycolysis.
  Evidence for the pathway: by sequence model

Pathway: glycolysis (carbohydrate degradation) in Lysinibacillus sphaericus (Bacillus sphaericus).
